Organism: Homo sapiens
Source: Ramilowski location, location

Members (25):
CACNB1, CACNB2, CAMK2D, CCDC78, DAG1, DLG1, DMD, DYSF, FKRP, KCND3, MYOT, NOS1, SGCA, SGCB, SGCD, SGCE, SGCG, SGCZ, SLC27A6, SLMAP, SNTA1, SNTB1, SNTG2, SSPN, TRIM72

Category: sarcolemma